An enzyme class
Reactions measured:
- S-Adenosyl-L-methionine + Tryptamine <-> S-Adenosyl-L-homocysteine + N-Methyltryptamine
- S-Adenosyl-L-methionine + Amine <-> S-Adenosyl-L-homocysteine + Methylated amine
- S-Adenosyl-L-methionine + Serotonin <-> S-Adenosyl-L-homocysteine + N-Methylserotonin
- S-Adenosyl-L-methionine + Desipramine <-> S-Adenosyl-L-homocysteine + Imipramine
- S-Adenosyl-L-methionine + Pyrazole <-> S-Adenosyl-L-homocysteine + 1-Methylpyrazole
- S-Adenosyl-L-methionine + 7,8-Dichloro-1,2,3,4-tetrahydroisoquinoline <-> S-Adenosyl-L-homocysteine + N-Methyl-7,8-dichloro-1,2,3,4-tetrahydroisoquinoline
- S-Adenosyl-L-methionine + Imidazole <-> S-Adenosyl-L-homocysteine + N-Methylimidazole
- S-Adenosyl-L-methionine + Aniline <-> S-Adenosyl-L-homocysteine + N-Methylaniline
- S-Adenosyl-L-methionine + Norharmane <-> S-Adenosyl-L-homocysteine + N-Methylnorharmane

EC 2.1.1.49, amine N-methyltransferase (SABIO-RK enzyme)
Other names: S-adenosyl-L-methionine:amine N-methyltransferase; nicotine N-methyltransferase; tryptamine N-methyltransferase; arylamine N-methyltransferase; tryptamine methyltransferase
Class: Transferases > Transferring one-carbon groups > Methyltransferases